# Mrc1
Organism: Mus musculus
Protein name: Macrophage mannose receptor 1

Ligands in cell-cell communication lists:
Ptprc (Receptor-type tyrosine-protein phosphatase C): listed by CellChatDB v2, ConnectomeDB2025, OmniPath ligrecextra; CD45 signalling; cell-cell contact; PMID 27601670, 10575006
Psap (Prosaposin): listed by ConnectomeDB2025; inferred from the human pair; PMID 9707421